Jesty1993_ProteolyticPositiveFeedback (BioModels MODEL1108260010)

Publication: PMID 8512937


Species
- Z1
- Z2: initial 100
- E1
- E2: initial 0

Reactions
1. R1: Z1 => E1
   essential activator: E2
   rate = compartment_1 * kcat1 * E2 * Z1 / (Km1 + Z1)
2. R2: Z2 => E2
   essential activator: E1
   rate = compartment_1 * kcat2 * E1 * Z2 / (Km2 + Z2)
3. E1_degradation: E1 => (nothing)
   rate = compartment_1 * ki1 * E1
4. E2_degradation: E2 => (nothing)
   rate = compartment_1 * ki2 * E2

Parameters
kcat1 = 10; Km1 = 10; kcat2 = 200; Km2 = 200; ki1 = 1; ki2 = 1; E1Z10 ((E1+Z1)_0) = 0.1; E1E1Z10 (E1_0/(E1+Z1)_0) = 0.001

Initial assignments
- E1 = E1E1Z10 * E1Z10
- Z1 = E1Z10 - E1E1Z10 * E1Z10